Ebastine H1-Antihistamine Action (SMP0060204, PW061153)

Organism: Homo sapiens
Category: Metabolite Pathway / Drug Action

Reactions
1. Transport: Calcium [Endoplasmic Reticulum] => Calcium [Cytoplasm]; transporter: Inositol 1,4,5-trisphosphate receptor type 1 (ITPR1)
2. Histamine H1 receptor (Homo sapiens)_Gαq (Homo sapiens)_Guanosine diphosphate_Gβγ (Homo sapiens) (HRH1, GNAQ, GNB1, GNG2) => Histamine_Histamine H1 receptor (Homo sapiens) (HRH1) + Guanosine triphosphate_Gαq (Homo sapiens) (GNAQ) + Gβγ (GNB1, GNG2); in Cell Membrane
3. Water + phosphatidylinositol 4,5-bisphosphate => 1,2-diacyl-sn-glycerol + Inositol 1,4,5-trisphosphate; catalysed by 1-phosphatidylinositol 4,5-bisphosphate phosphodiesterase beta-1 (PLCB1); in Cell Membrane

Regulation
Ebastine inhibits (-) [Histamine:Histamine H1 receptor]
[Guanosine triphosphate:Gαq] activates (+) Phospholipase C, beta 1
Histamine activates (+) [Histamine H1 receptor:Gαq:Guanosine diphosphate:Gβγ]
1,2-Diacyl-sn-glycerol activates (+) protein kinase C beta
Inositol 1,4,5-trisphosphate activates (+) Inositol 1,4,5-trisphosphate receptor type 1 (ITPR1)
protein kinase C beta activates (+) Nuclear factor NF-kappa-B p105 subunit (NFKB1)
Calcium activates (+) protein kinase C beta

Linked pathways
Mast Cells Release Histamine via Histamine

Proteins
Gβ (GNB1, P62873); Protein kinase C beta type (PRKCB, P05771); Inositol 1,4,5-trisphosphate receptor type 1 (ITPR1, Q14643); Guanine nucleotide-binding protein G(q) subunit alpha (GNAQ, P50148); 1-phosphatidylinositol 4,5-bisphosphate phosphodiesterase beta-1 (PLCB1, Q9NQ66); Gγ (GNG2, P59768); Nuclear factor NF-kappa-B p105 subunit (NFKB1, P19838); Histamine H1 receptor (HRH1, P35367)

Metabolites
1,2-diacyl-sn-glycerol; Calcium; Ebastine; Guanosine diphosphate; Guanosine triphosphate; Histamine; Inositol 1,4,5-trisphosphate; Water; phosphatidylinositol 4,5-bisphosphate

Description
Ebastine is a second-generation piperidine H1-antihistamine. H1-antihistamines interfere with the agonist action of histamine at the H1 receptor and are administered to attenuate inflammatory process in order to treat conditions such as allergic rhinitis, allergic conjunctivitis, and urticaria. Reducing the activity of the NF-κB immune response transcription factor through the phospholipase C and the phosphatidylinositol (PIP2) signalling pathways also decreases antigen presentation and the expression of pro-inflammatory cytokines, cell adhesion molecules, and chemotactic factors. Furthermore, lowering calcium ion concentration leads to increased mast cell stability which reduces further histamine release. First-generation antihistamines readily cross the blood-brain barrier and cause sedation and other adverse central nervous system (CNS) effects (e.g. nervousness and insomnia). Second-generation antihistamines are more selective for H1-receptors of the peripheral nervous system (PNS) and do not cross the blood-brain barrier. Consequently, these newer drugs elicit fewer adverse drug reactions.

References
PMID 22035879, PMID 7913608, PMID 2174351, PMID 11118617, PMID 10760467, PMID 9628581, PMID 27108799, PMID 3095147, PMID 16710414, PMID 10833460, PMID 17974005